Organism: Haloarcula hispanica (strain ATCC 33960 / DSM 4426 / JCM 8911 / NBRC 102182 / NCIMB 2187 / VKM B-1755)

Sub-pathway: CTP from UDP
Step 2 of 2: CTP synthase, gene pyrG (HAH_0694), UniProt G0HV10, EC 6.3.4.2
  UTP + L-glutamine + ATP + H2O = CTP + L-glutamate + ADP + phosphate + 2 H(+) [RHEA:26426]
  L-glutamine + H2O = L-glutamate + NH4(+) [RHEA:15889]
  UTP + NH4(+) + ATP = CTP + ADP + phosphate + 2 H(+) [RHEA:16597]
  Regulation: Allosterically activated by GTP, when glutamine is the substrate; GTP has no effect on the reaction when ammonia is the substrate. The allosteric effector GTP functions by stabilizing the protein conformation that binds the tetrahedral intermediate(s) formed during glutamine hydrolysis. Inhibited by the product CTP, via allosteric rather than competitive inhibition (By similarity). Inhibited by 6-diazo-5-oxo-l-norleucine (DON) (PubMed:32507415).
  Location: Cytoplasm
  Function: Catalyzes the ATP-dependent amination of UTP to CTP with either L-glutamine or ammonia as the source of nitrogen. Regulates intracellular CTP levels through interactions with the four ribonucleotide triphosphates.
  Evidence for the pathway: by sequence model

Pathway: CTP biosynthesis via de novo pathway (pyrimidine metabolism) in Haloarcula hispanica (strain ATCC 33960 / DSM 4426 / JCM 8911 / NBRC 102182 / NCIMB 2187 / VKM B-1755).
